inosine-5'-phosphate biosynthesis III

6 reactions in ModelSEED biochemistry, ordered through shared intermediates.

1. IMP 1,2-hydrolase (decyclizing) (rxn00832): H2O + IMP => FAICAR. EC 2.1.2.3, 3.5.4.10
2. 5-formaminoimidazole-4-carboxamide-1-beta-D-ribofuranosyl 5'-monophosphate synthetase (rxn04784): ATP + Formate + AICAR <=> ADP + Phosphate + FAICAR. EC 6.3.4.-, 6.3.4.23
3. 1-(5-Phosphoribosyl)-5-amino-4-carboxyimidazole:L-aspartate ligase (ADP-forming) (rxn03147): ATP + L-Aspartate + 5'-Phosphoribosyl-4-carboxy-5-aminoimidazole => ADP + Phosphate + 2 H+ + SAICAR. EC 6.3.2.6
4. 1-(5'-Phosphoribosyl)-5-amino-4-(N-succinocarboxamide)-imidazole AMP-lyase (rxn03136): SAICAR <=> Fumarate + AICAR. EC 4.3.2.2; dG'0 3.7 +/- 0.0 kcal/mol (openTECR)
5. 5-amino-1-(5-phospho-D-ribosyl)imidazole:carbon-dioxide ligase (ADP-forming) (rxn05114): ATP + H2CO3 + AIR <=> ADP + Phosphate + 2 H+ + 5-phosphoribosyl-5-carboxyaminoimidazole. EC 6.3.4.18
6. 5-carboxyamino-1-(5-phospho-D-ribosyl)imidazole carboxymutase (rxn05115): 5'-Phosphoribosyl-4-carboxy-5-aminoimidazole => H+ + 5-phosphoribosyl-5-carboxyaminoimidazole. EC 5.4.99.18

Classes: Inosine-5'-phosphate Biosynthesis; Purine Riboucleotide De Novo Biosynthesis; Purine Nucleotide De Novo Biosynthesis; Purine Nucleotide Biosynthesis; Nucleoside and Nucleotide Biosynthesis